ModelSEED model template for Gram-positive bacteria, version 7. Each reaction is followed by the functional roles that bring it into a model.

H+ + L-Cysteate => CO2 + Taurine (rxn01231; conditional)
H2O + NAD + Hypotaurine <=> NADH + H+ + Taurine (rxn01230; conditional)
O2 + Cysteamine => H+ + Hypotaurine (rxn01785; conditional)
2 Cytochrome c3+ + Isethionate <=> 2 H+ + 2 Cytochrome c2+ + Sulfoacetaldehyde (rxn04790; gapfilling)
Phosphate + Sulfoacetaldehyde <=> Sulfite + Acetylphosphate (rxn03923; conditional)
  requires: Sulfoacetaldehyde acetyltransferase (EC 2.3.3.15)
2-Oxoglutarate + Taurine <=> L-Glutamate + Sulfoacetaldehyde (rxn01233; conditional)
H2O + NAD + Sulfoacetaldehyde <=> NADH + 2 H+ + Sulfoacetate (rxn04789; conditional)
H2O + 2 Cytochrome c3+ + Taurine <=> NH3 + 2 H+ + 2 Cytochrome c2+ + Sulfoacetaldehyde (rxn01234; conditional)
Pyruvate + Taurine <=> L-Alanine + Sulfoacetaldehyde (rxn03924; conditional)
ATP + Taurocyamine => ADP + H+ + N-Phosphotaurocyamine (rxn02685; conditional)
O2 + 2-Oxoglutarate + Taurine => CO2 + Succinate + Sulfite + Aminoacetaldehyde (rxn03630; conditional)
  requires: Alpha-ketoglutarate-dependent taurine dioxygenase (EC 1.14.11.17)
L-Arginine + Taurine <=> Ornithine + Taurocyamine (rxn14301; conditional)

These steps belong to the pathway Taurine and hypotaurine metabolism.